RPF2: innate immunity interactions
Curated in InnateDB. Organism: Homo sapiens.

- APP interacts with RPF2 (physical association). protein array, PMID 21832049
- RNF2 interacts with RPF2 (physical association). coimmunoprecipitation, epithelial cell, prostate gland, PMID 24457600; affinity chromatography technology, PMID 24457600
- ZC3H3 interacts with RPF2 (physical association). anti bait coimmunoprecipitation, epithelial cell, embryonic kidney cell line, PMID 26186194